DNA-directed DNA polymerase
EC 2.7.7.7
Class: Transferases > Transferring phosphorus-containing groups > Nucleotidyltransferases
Systematic name: 2'-deoxyribonucleoside-5'-triphosphate:DNA deoxynucleotidyltransferase (DNA-directed)
Also called: DNA polymerase I; DNA polymerase II; DNA polymerase III; DNA polymerase alpha; DNA polymerase beta; DNA polymerase gamma; DNA nucleotidyltransferase (DNA-directed); deoxyribonucleate nucleotidyltransferase; deoxynucleate polymerase; deoxyribonucleic acid duplicase; deoxyribonucleic acid polymerase; deoxyribonucleic duplicase; deoxyribonucleic polymerase; deoxyribonucleic polymerase I; DNA duplicase; DNA nucleotidyltransferase; DNA polymerase; DNA replicase; DNA-dependent DNA polymerase; duplicase; Klenow fragment; sequenase; Taq DNA polymerase; Taq Pol I; Tca DNA polymerase

[Reaction]
  a 2'-deoxyribonucleoside 5'-triphosphate + DNAn = diphosphate + DNAn+1

[Reactions in KEGG]
  Deoxynucleoside triphosphate + DNA(n) <=> Diphosphate + DNA(n+1) (R00379)
  2'-Deoxy-5-hydroxymethylcytidine-5'-triphosphate <=> 5-Hydroxymethylcytosine in DNA (R11029)
  dATP + DNA <=> Diphosphate + DNA (R00375)
  dGTP + DNA <=> Diphosphate + DNA (R00376)
  dCTP + DNA <=> Diphosphate + DNA (R00377)
  dTTP + DNA <=> Diphosphate + DNA (R00378)

[Substrates]
  2'-deoxyribonucleoside 5'-triphosphate; DNAn

[Products]
  diphosphate; DNAn+1

[Comment]
  Catalyses DNA-template-directed extension of the 3'- end of a DNA strand by one nucleotide at a time. Cannot initiate a chain de novo. Requires a primer, which may be DNA or RNA. See also EC 2.7.7.49 RNA-directed DNA polymerase.

[Orthologs]
  DNA polymerase mu (POLM, K03513): human POLM
  DNA polymerase kappa (POLK, K03511): human POLK; Arabidopsis AT1G49980
  DNA polymerase I (polA, K02335): Arabidopsis POLGAMMA2, POLGAMMA1; E. coli polA
  DNA polymerase lambda (POLL, K03512): human POLL; Arabidopsis Pol{lambda}
  Adenoviridae DNA polymerase (POL, K21923)
  DNA polymerase bacteriophage-type (dpo, K02334)
  HTLV-1 reverse transcriptase / ribonuclease H (RT, K25055)
  DNA polymerase epsilon subunit 4 (POLE4, K03506): human POLE4; budding yeast DPB3, DLS1
  DNA polymerase, archaea type (pol, K02319)
  DNA-directed primase/polymerase protein (PRIMPOL, K22761): human PRIMPOL; Arabidopsis AT5G52800
  DNA polymerase epsilon subunit 2 (POLE2, K02325): human POLE2; budding yeast DPB2; Arabidopsis DPB2
  error-prone DNA polymerase (dnaE2, K14162)
  Salasmaviridae DNA polymerase (gp2, K21237)
  Asfivirus repair DNA polymerase X (O174L, K26378)
  ribonuclease HI / DNA polymerase III subunit epsilon (rnhA-dnaQ, K14159)
  DNA polymerase III subunit alpha, Gram-positive type (polC, K03763)
  DNA polymerase III subunit delta (holA, K02340): E. coli holA
  DNA polymerase II small subunit (polB, K02323)
  DNA polymerase III subunit gamma/tau (dnaX, K02343): E. coli dnaX
  DNA polymerase zeta (REV3L, POLZ, K02350): human REV3L; budding yeast REV3; Arabidopsis REV3
  Hepadnaviridae DNA polymerase / reverse transcriptase / ribonuclease H (P, K21037)
  DNA polymerase nu (POLN, K16618): human POLN
  DNA polymerase IV (POL4, K10981): budding yeast POL4
  DNA polymerase delta subunit 1 (POLD1, K02327): human POLD1; budding yeast POL3; Arabidopsis AT5G63960
  Ascoviridae DNA polymerase (ORF1, K26366)
  DNA polymerase phi (POL5, MYBBP1A, K02331): human MYBBP1A; budding yeast POL5; Arabidopsis AT5G64420
  HIV-1 reverse transcriptase / ribonuclease H (RT, K24802)
  DNA polymerase IV (dinB, K02346): E. coli dinB
  DNA polymerase III subunit delta' (holB, K02341): E. coli holB
  DNA polymerase epsilon subunit 3 (POLE3, K02326): human POLE3; budding yeast DPB4; Arabidopsis NF-YB11
  DNA polymerase III subunit theta (holE, K02345): E. coli holE
  DNA polymerase III subunit epsilon (dnaQ, K02342): E. coli dnaQ
  DNA polymerase gamma 1 (POLG, K02332): human POLG; budding yeast MIP1
  Asfivirus DNA polymerase beta (DPOL, K26379)
  Autographiviridae DNA-directed DNA polymerase (gp5, K21238)
  Straboviridae DNA polymerase (gp43, K18942)
  Demerecviridae DNA polymerase (pol, K21314)
  DNA polymerase theta (POLQ, K02349): human POLQ; Arabidopsis AT4G32700
  DNA polymerase III subunit chi (holC, K02339): E. coli holC
  Baculoviridae DNA polymerase (pol, K18963)
  DNA polymerase IV (archaeal DinB-like DNA polymerase) (dbh, K04479)
  DNA polymerase zeta (POLZ2, rev7, K03508): budding yeast REV7
  DNA polymerase III subunit psi (holD, K02344): E. coli holD
  Poxviridae DNA polymerase (POL, K25268)
  DNA polymerase beta (POLB, K02330): human POLB
  DNA polymerase III subunit alpha (dnaE, K02337): E. coli dnaE
  DNA polymerase III subunit beta (dnaN, K02338): E. coli dnaN
  DNA polymerase II large subunit (polC, K02322)
  DNA polymerase II (polB, K02336): E. coli polB
  Herpesviridae DNA polymerase catalytic subunit (UL30, UL54, K18964)
  DNA polymerase alpha subunit A (POLA1, K02320): human POLA1; budding yeast POL1; Arabidopsis ICU2
  DNA polymerase epsilon subunit 1 (POLE, K02324): human POLE; budding yeast POL2; Arabidopsis TIL1, TIL2
  Iridoviridae putative DNA polymerase (FV3-060R, K26367)
  DNA polymerase eta (POLH, K03509): human POLH; budding yeast RAD30; Arabidopsis POLH
  DNA polymerase iota (POLI, K03510): human POLI

[History]
  EC 2.7.7.7 created 1961, modified 1981, modified 1982

[References]
  BOLLUM FJ. Calf thymus polymerase. J Biol Chem 235:2399-403 (1960) PMID:13802334
  Falaschi A and Kornberg A. Biochemical studies of bacterial sporulation. II. Deoxy- ribonucleic acid polymerase in spores of Bacillus subtilis. J Biol Chem 241:1478-82 (1966) PMID:4957767
  LEHMAN IR et al. Enzymatic synthesis of deoxyribonucleic acid. I. Preparation of substrates and partial purification of an enzyme from Escherichia coli. J Biol Chem 233:163-70 (1958) PMID:13563462
  RICHARDSON CC et al. ENZYMATIC SYNTHESIS OF DEOXYRIBONUCLEIC ACID. XIV. FURTHER PURIFICATION AND PROPERTIES OF DEOXYRIBONUCLEIC ACID POLYMERASE OF ESCHERICHIA COLI. J Biol Chem 239:222-32 (1964) PMID:14114848
  SCHACHMAN HK et al. Enzymatic synthesis of deoxyribonucleic acid. VII. Synthesis of a polymer of deoxyadenylate and deoxythymidylate. J Biol Chem 235:3242-9 (1960) PMID:13747134
  Zimmerman BK. Purification and properties of deoxyribonucleic acid polymerase from Micrococcus lysodeikticus. J Biol Chem 241:2035-41 (1966) PMID:5946628
